Organism: Pseudomonas aeruginosa PAO1
Location: Outer Membrane
General function: transport, siderophore transport
Specific function: transporter activity, iron ion binding, siderophore transmembrane transporter activity, receptor activity, siderophore uptake transmembrane transporter activity

Gene Ontology:
Component: membrane
Function: transporter activity; iron ion binding; siderophore transmembrane transporter activity; receptor activity; siderophore uptake transmembrane transporter activity
Process: transport; siderophore transport

Protein: ChtA (chtA, PA4675); also called optH; iutA